Drug group: Anti-inflammatory drug, pyrazolone
KEGG drug group DG01947

Class
* Anti-inflammatory
* DG01504  Nonsteroidal anti-inflammatory drug (NSAID)

Members
* Anti-inflammatory drug, phenylbutazone
* DG00745  Phenylbutazone
* D00510  Phenylbutazone (JP19/USP/INN)
* D08363  Phenylbutazone calcium
* D08364  Phenylbutazone sodium
* D07262  Mofebutazone (INN)
* DG00746  Oxyphenbutazone
* D08324  Oxyphenbutazone (INN)
* D05319  Oxyphenbutazone hydrate
* D07263  Clofezone (JAN/INN)
* D01567  Ketophenylbutazone (JAN); Kebuzone (INN)
* D01305  Feprazone (JAN/INN)
* D01289  Suxibuzone (JAN/INN)
* D05451  Phenbutazone sodium glycerate (USAN)
* D08630  Tribuzone (prop.INN)
* D01776  Antipyrine (JP19/USP); Phenazone (INN)
* Metamizole sodium
* D08190  Dipyrone (BAN)
* D01762  Dipyrone (USAN); Sulpyrine hydrate (JP19)
* D00556  Aminopyrine (JAN); Aminophenazone (INN)
* D01380  Isopropylantipyrine (JP19); Propyphenazone (INN)
* D01437  Nifenazone (JAN/INN)
* D01706  Migrenin (JP19)
